Simplified lipid metabolic pathway in maize
Leveraging GWAS data to identify metabolic pathways and networks involved in maize lipid biosynthesis. Hui Li, et al. Plant J. 2019 Jun;98(5):853-863. PMC6850169, F1

The simplified lipid metabolic pathway in maize. The reactions corresponding to significant pathways detected by pathway analysis are in purple and blue dotted line boxes. The colored boxes also denote pathways that were missed (purple) and detected (blue) by GWAS alone (Li et al., ). Plastid and endoplasmic reticulum (ER) are shaded with green and purple, respectively. PDHC, pyruvate dehydrogenase complex; FAS, fatty acid synthase; KAS, ketoacyl‐ACP synthase; SAD, stearoyl‐ACP desaturase; ACP, acyl carrier protein; FAT, acyl‐ACP thioesterase; FFA, free fatty acid; FAE, fatty acid elongase. KCS, ketoacyl‐CoA synthase; KCR, ketoacyl‐CoA reductase; HACD, hydroxyacyl‐CoA dehydrase; ECR, enoyl‐CoA reductase; VLCFA, very long‐chain fatty acid; G3P, glycerol 3‐phosphate; GPAT, glycerol 3‐phosphate acyltransferase; LPA, lysophosphatidic acid; PA, phosphatidic acid; LPAAT, lysophosphatidic acid acyltransferase; DAG, diacylglycerol; PP, PA phosphatase; TAG, triacylglycerol; DGAT, acyl‐CoA: diacylglycerol acyltransferase; MAG, monoacylglycerol; FAD2, oleate desaturase; CK, choline kinase; CCT, choline‐phosphate cytidylyltransferase; DAG‐CPT, diacylglycerol cholinephosphotransferase; PC, phosphatidylcholine; CDP‐DAG, CDP‐diacylglycerol; CDP‐DAGS, CDP‐DAG synthase; PGPS, phosphatidylglycerophosphate synthase; PGP, phosphatidylglycerol phosphate; PGPP, PGP phosphatase; PG, phosphatidylglycerol; CL, cardiolipin; CLS, cardiolipin synthase. Pathway names: PWY‐5173, superpathway of acetyl‐CoA biosynthesis; PWY‐5971, palmitate biosynthesis II (bacteria and plants); PWY‐5156, superpathway of fatty acid biosynthesis II (plant); PWY‐5989, stearate biosynthesis II (plants); PWY‐5147, oleate biosynthesis I (plants); PWY‐5142, acyl‐ACP thioesterase pathway; COA‐PWY‐1, coenzyme A biosynthesis; PWY‐4261, glycerol degradation IV; PWY‐5080, very long‐chain fatty acid biosynthesis; PWY‐5143, fatty acid activation; PWY‐5885, wax esters biosynthesis II; PWY‐5129, sphingolipid biosynthesis (plants); TRIGLSYN‐PWY, triacylglycerol biosynthesis; FASYN‐ELONG‐PWY, fatty acid elongation – saturated; PWY0‐381, glycerol degradation I; PWY‐5995, linoleate biosynthesis I (plants); PWY4FS‐5, superpathway of phosphatidylcholine biosynthesis; PWY‐5269, cardiolipin biosynthesis II.

Text mining of the figure suggests these Homo sapiens genes: FAS, LPA, OGA, NHS, MAG, PGP
